Reaction: dTDP-L-oleandrose + Avermectin A2a aglycone <-> dTDP + Avermectin A2a monosaccharide (SABIO-RK)